Stearoyllipoteichoic acid (n=24), linked, unsubstituted (cpd15748) in ModelSEED biochemistry

formula C123H240O135P24, charge -24, mass 4620.0

Formed in:
- 24 CDPglycerol + Diglucosyl-1,2 distearoylglycerol <=> 24 CMP + 24 H+ + Stearoyllipoteichoic acid (n=24), linked, unsubstituted (rxn10291, EC 2.7.8.12)
Consumed in:
- 0.004866 Palmitoyllipoteichoic acid (n=24), linked, unsubstituted + 0.001122 Myristoyllipoteichoic acid (n=24), linked, unsubstituted + 0.001761 Stearoyllipoteichoic acid (n=24), linked, unsubstituted + 0.003687 Isoheptadecanoyllipoteichoic acid (n=24), linked, unsubstituted + 0.008667 Anteisoheptadecanoyllipoteichoic acid (n=24), linked, unsubstituted + 0.0005365 Isotetradecanoyllipoteichoic acid (n=24), linked, unsubstituted + 0.009356 Isopentadecanoyllipoteichoic acid (n=24), linked, unsubstituted + 0.01585 Anteisopentadecanoyllipoteichoic acid (n=24), linked, unsubstituted + 0.002264 Isohexadecanoyllipoteichoic acid (n=24), linked, unsubstituted + 0.002269 Palmitoyllipoteichoic acid (n=24), linked, glucose substituted + 0.0005201 Myristoyllipoteichoic acid (n=24), linked, glucose substituted + 0.0008257 Stearoyllipoteichoic acid (n=24), linked, glucose substituted + 0.001724 Isoheptadecanoyllipoteichoic acid (n=24), linked, glucose substituted + 0.004053 Anteisoheptadecanoyllipoteichoic acid (n=24), linked, glucose substituted + 0.0002488 Isotetradecanoyllipoteichoic acid (n=24), linked, glucose substituted + 0.00435 Isopentadecanoyllipoteichoic acid (n=24), linked, glucose substituted + 0.00737 Anteisopentadecanoyllipoteichoic acid (n=24), linked, glucose substituted + 0.001056 Isohexadecanoyllipoteichoic acid (n=24), linked, glucose substituted + 0.002032 Palmitoyllipoteichoic acid (n=24), linked, N-acetyl-D-glucosamine + 0.0004655 Myristoyllipoteichoic acid (n=24), linked, N-acetyl-D-glucosamine + 0.0007401 Stearoyllipoteichoic acid (n=24), linked, N-acetyl-D-glucosamine + 0.001545 Isoheptadecanoyllipoteichoic acid (n=24), linked, N-acetyl-D-glucosamine + 0.003631 Anteisoheptadecanoyllipoteichoic acid (n=24), linked, N-acetyl-D-glucosamine + 0.0002227 Isotetradecanoyllipoteichoic acid (n=24), linked, N-acetyl-D-glucosamine + 0.003895 Isopentadecanoyllipoteichoic acid (n=24), linked, N-acetyl-D-glucosamine + 0.006599 Anteisopentadecanoyllipoteichoic acid (n=24), linked, N-acetyl-D-glucosamine + 0.0009457 Isohexadecanoyllipoteichoic acid (n=24), linked, N-acetyl-D-glucosamine + 0.006441 Palmitoyllipoteichoic acid (n=24), linked, D-alanine substituted + 0.00148 Myristoyllipoteichoic acid (n=24), linked, D-alanine substituted + 0.002339 Stearoyllipoteichoic acid (n=24), linked, D-alanine substituted + 0.004889 Isoheptadecanoyllipoteichoic acid (n=24), linked, D-alanine substituted + 0.01149 Anteisoheptadecanoyllipoteichoic acid (n=24), linked, D-alanine substituted + 0.0007078 Isotetradecanoyllipoteichoic acid (n=24), linked, D-alanine substituted + 0.01236 Isopentadecanoyllipoteichoic acid (n=24), linked, D-alanine substituted + 0.02094 Anteisopentadecanoyllipoteichoic acid (n=24), linked, D-alanine substituted + 0.002997 Isohexadecanoyllipoteichoic acid (n=24), linked, D-alanine substituted <=> Lipoteichoic acid content (rxn10200)
- 24 UDP-glucose + Stearoyllipoteichoic acid (n=24), linked, unsubstituted <=> 24 UDP + 24 H+ + Stearoyllipoteichoic acid (n=24), linked, glucose substituted (rxn10300, EC 2.4.1.52)
- 24 UDP-N-acetylglucosamine + Stearoyllipoteichoic acid (n=24), linked, unsubstituted <=> 24 UDP + 24 H+ + Stearoyllipoteichoic acid (n=24), linked, N-acetyl-D-glucosamine (rxn10309, EC 2.7.8.-)
- 24 ATP + 24 D-Alanine + Stearoyllipoteichoic acid (n=24), linked, unsubstituted <=> 24 PPi + 24 AMP + 24 H+ + Stearoyllipoteichoic acid (n=24), linked, D-alanine substituted (rxn10318)
- 7.3e-05 Palmitoyllipoteichoic acid (n=24), linked, unsubstituted + 7.39e-05 Myristoyllipoteichoic acid (n=24), linked, unsubstituted + 7.22e-05 Stearoyllipoteichoic acid (n=24), linked, unsubstituted <=> Unbranched, unsubstituted lipoteichoic acid (rxn12471)